# TM1030 - Thermotogales

Organism: Thermotogales
Source: RegPrecise 3
Regulator type: Transcription factor
Regulation mode: repressor
Genomes: Thermotoga sp. RQ2 (3 genes); Thermotoga maritima MSB8 (3 genes); Thermotoga neapolitana DSM 4359 (4 genes); Thermotoga petrophila RKU-1 (3 genes); Thermotoga lettingae TMO (3 genes); Thermotoga naphthophila RKU-10 (3 genes)
Most common sites: ATTTGACTGACCAGTCAATC, GATTGACTCATTAGTCAATT, TATTGACCACATGGTCAATA

Regulated gene orthologs, most conserved first:
- TM1028 (Predicted ABC transport system, ATP-binding protein): 6 of 6 genomes (TRQ2_1780, TM1028, CTN_1538, Tpet_1722, Tlet_1862, Tnap_1736)
- TM1029 (Predicted ABC transport system, permease protein): 6 of 6 genomes (TRQ2_1779, TM1029, CTN_1537, Tpet_1721, Tlet_1861, Tnap_1735)
- TM1030 (Predicted multidrug resistance transcription regulator, TetR family): 6 of 6 genomes (TRQ2_1778, TM1030, CTN_1536, Tpet_1720, Tlet_1860, Tnap_1734)
- CTN_1539 (ABC transporter related precursor): 1 of 6 genomes (CTN_1539)

Biological process: Multidrug resistance
Regulator family: TetR
